EC 3.2.1.26: beta-fructofuranosidase (BRENDA) (part 16 of 22)
Reaction: raffinose + H2O = beta-D-fructofuranose + 6-O alpha-D-galactopyranosyl-alpha-D-glucopyranose

pH optimum (continued):
- 4.5-5.5 (native enzyme); Aureobasidium sp. [Hayashi 1992]
- 4.5-6.2; Aspergillus parasiticus [Nadeem 2015]
- 4.6; Uromyces viciae-fabae [Voegele 2006]
- 4.6 (free enzyme and enzyme entrapped into calcium alginate beads); Saccharomyces cerevisiae [Arruda 1999]
- 4.6 (invertase 2); Aspergillus terreus [de Almeida 2018a, de Almeida 2018b]
- 4.6-5; Beta vulgaris [Masuda 1980]
- 4.7; Nicotiana tabacum [Weil 1990]
- 4.8; Oryza sativa [Fu 2003]
- 4.8 (assay at); Vitis labrusca x Vitis vinifera [Pan 2005b]
- 4.8-5.6; Aspergillus nidulans [Nadeem 2015]
- 5; Raphanus sativus, Beta vulgaris, Aspergillus niger, Aspergillus ochraceus, Ipomoea batatas, Portulaca oleracea, Aureobasidium pullulans, Wickerhamomyces anomalus, Meyerozyma guilliermondii, Phaffia rhodozyma, Aureobasidium sp., Termitomyces clypeatus [Faye 1981, Masuda 1988, Rubio 1995, Ghosh 2001, Huang 2003, Abdou 2004, Goosen 2007, Yoshikawa 2007, Yuivar 2017, Nadeem 2015]
- 5 (assay at); Allium cepa [Benkeblia 2004]
- 5 (assay at, invertase INVA); Zymomonas mobilis [Perez de los Santos 2016]
- 5 (free enzyme, and covalently bound enzyme); Saccharomyces cerevisiae [Sanjay 2005]
- 5 (hydrolysis of sucrose and raffinose); Prunus persica [Moriguchi 1991]
- 5 (immobilized enzyme, room temperature, 290 mM sucrose, pH 3.5-5.5: 50 mM sodium phosphate and 50 mM sodium acetate buffer, pH 6-7.5: 50 mM sodium acetate buffer); Zymomonas mobilis [Chaouachi 2008]
- 5 (invertase II); Avena sativa [Pressey 1980]
- 5 (invertase Ia); Vitis vinifera [Ishikawa 1989]
- 5 (invertase P-2); Fusarium oxysporum [Nishizawa 1980]
- 5 (recombinant isozyme lbbetafruct2); Ipomoea batatas [Wang 2005]
- 5 (recombinant isozyme lbbetafruct3); Ipomoea batatas [Wang 2005]
- 5 (recombinant truncated cytosolic protein); Lacticaseibacillus paracasei [Martel 2010]
- 5 (wild-type and mutant enzymes); Bambusa oldhamii [Chen 2009]
- 5-5.5 (immobilized enzyme); Cyberlindnera jadinii [Azodi 2011]
- 5-6; Aspergillus niger, Neurospora sitophila, Aspergillus japonicus [Hirayama 1989, Dixon 1974, Wang 2006]
- 5.1 (hydrolysis of raffinose); Solanum lycopersicum [Nakagawa 1971]
- 5.2; Aureobasidium pullulans [De Aguiar Oliveira 1995]
- 5.3; Tropaeolum majus [Isla 1988]
- 5.3 (acid invertase); Pisum sativum [Kim 2010]
- 5.4; Aspergillus japonicus [Duan 1993]
- 5.5; Aspergillus niger, Cyberlindnera jadinii, Arabidopsis thaliana, Saccharum officinarum, Schwanniomyces occidentalis, Zygosaccharomyces bailii [Boddy 1993, Chavez 1997, Tang 1996, Batta 1991, Nguyen 2005, Alvaro-Benito 2007, Arez 2014, Nadeem 2015]
- 5.5 (and a second optimum at pH 3.5); Ricinus communis [Prado 1985]
- 5.5 (assay at); Thermotoga maritima, Aspergillus niger [Alberto 2006, Rajoka 2005]
- 5.5 (assay at, invertase INVB); Zymomonas mobilis [Perez de los Santos 2016]
- 5.5 (cell-wall bound enzyme); Triticum aestivum [Krishnan 1985]
- 5.5 (deglycosylated enzyme); Aureobasidium sp. [Hayashi 1992]
- 5.5 (free enzyme, room temperature, 290 mM sucrose, pH 3.5-5.5: 50 mM sodium phosphate and 50 mM sodium acetate buffer, pH 6-7.5: 50 mM sodium acetate buffer); Zymomonas mobilis [Chaouachi 2008]
- 5.5 (highest activity at pH 5.5-6.0); Phaffia rhodozyma [Linde 2009]
- 5.5 (immobilized and free enzyme, INVA and chimeric fusion enzyme INVA-CBD, 30°C, pH 3.5-5.5: 50 mM acetate buffer, pH 6-7.5: 50 mM sodium citrate phosphate buffer, pH 7.5-8.5: 20 mM Tris-HCl buffer); Zymomonas mobilis [Vallejo-Becerra 2008]
- 5.5 (intracellular enzyme); Saccharomyces cerevisiae [Chu 1985]
- 5.5 (invertase INVA expressed in Pichia pastoris under the control of the strong AOX1 promoter, deglycosylated invertase INVA, native invertase INVB expressed in Pichia pastoris under the control of the strong AOX1 promoter, native invertase INVB and deglycosylated invertase INVB); Zymomonas mobilis [Perez de los Santos 2016]
- 5.5 (recombinant enzyme); Thermotoga maritima [Liebl 1998]
- 5.6 (invertase 2); Lilium auratum [Singh 1984]
- 5.7; Bifidobacterium adolescentis [Omori 2010]
- 5.9; Clostridium acetobutylicum [Looten 1987]
- 6; Limosilactobacillus reuteri, Thermotoga neapolitana, Aspergillus fumigatus, Penicillium brevicompactum, Leishmania major, Bifidobacterium breve, Bifidobacterium longum subsp. infantis, Saccharomyces cerevisiae, Aspergillus flavus [Cuezzo de Gines 2000, Dipasquale 2009, Uma 2010, Belaz 2015, Lincoln 2017, Chand Bhalla 2017, Nadeem 2015]
- 6 (adsorbed enzyme); Saccharomyces cerevisiae [Sanjay 2005]
- 6 (assay at); Bifidobacterium animalis subsp. lactis [Janer 2004]
- 6 (assay at, pH-optimum estimated for); Phlebotomus papatasi [Jacobson 2007]
- 6 (fructofuranosidase and invertase activity); Bifidobacterium longum subsp. infantis [Warchol 2002]
- 6 (native invertase INVA); Zymomonas mobilis [Perez de los Santos 2016]
- 6-7.5; Bacillus licheniformis [Mera 2019]
- 6.1; Bifidobacterium adolescentis [Nadeem 2015]
- 6.2; Phytophthora megasperma [West 1980]
- 6.5; Pseudomonas fluorescens, Azotobacter chroococcum, Zymomonas mobilis, uncultured bacterium [Bugbee 1984, De la Vega 1991, Ait-Abdelkader 2000, Du 2010]
- 6.8; Corynebacterium glutamicum, Arthrobacter globiformis [Yamamoto 1986, Win 2004, Lincoln 2017]
- 6.8 (neutral invertase); Daucus carota [Lee 1996]
- 6.9 (assay at); Oxybasis rubra [von Schweinichen 2005]
- 7; Cicer arietinum, Corynebacterium murisepticum, Bacillus cereus [Asthir 1997, Nadkarni 1993, Lincoln 2017, Nadeem 2015]
- 7-7.5 (alkaline invertase isozyme IT I); Phyllostachys edulis [Liu 2006]
- 7-7.6; Glycine max [Chen 1992]
- 7-8; Bombyx mori [Guo 2018]
- 7-8 (broad, free enzyme); Cyberlindnera jadinii [Azodi 2011]
- 7.2 (pH adjusted with KOH or HCl); Helianthus tuberosus [Szarka 2008]
- 7.3 (alkaline invertase); Pisum sativum [Kim 2010]
- 7.7; Nostoc sp. PCC 7120 = FACHB-418 [Xie 2018]
- 7.9; Nostoc sp. PCC 7120 = FACHB-418 [Xie 2018, Xie 2016]
- 8; Beta vulgaris [Masuda 1987]
- 8 (alkaline invertase); Daucus carota [Lee 1996]

pH range:
- pH profile; Aspergillus niger [Nguyen 2005]
- pH profiles of free and immobilized enzymes; Saccharomyces cerevisiae [Sanjay 2005]
- 2-4.5 (recombinant His-tagged isozyme betafruct2, about 90% of maximal activity at pH 2.0 and 20% at pH 4.5); Bambusa oldhamii [Hsieh 2006]
- 2-6 (pH 2.0: about 80% of maximal activity, pH 6.0: about 75% of maximal activity); Athelia rolfsii [Sato 1976]
- 2.2-4.2 (pH 2.2: about 60% of maximal activity, pH 4.2: about 80% of maximal activity); Mangifera indica [Li 2017b]
- 2.7-5.7 (pH 2.7: about 55% of maximal activity, pH 5.7: about 70% of maximal activity, hydrolysis of sucrose); Solanum lycopersicum [Nakagawa 1971]
- 3-5 (pH 3.0: about 50% of maximal activity, pH 5.0: about 80% of maximal activity, invertase II); Avena sativa [Pressey 1980]
- 3-5.4 (about 65% of maximal activity at pH 3.0 and at pH 5.4, cytoplasmic enzyme); Lilium auratum [Singh 1984]
- 3-6 (pH 3.0: about 40% of maximal activity of F-form of invertase, about 50% of maximal activity of S-form of invertase, pH 6.0. about 40% of maximal activity of F-form of invertase, about 75% of maximal activity of S-form of invertase); Cyberlindnera jadinii [Belcarz 2002a]
- 3-6 (pH 3.0: about 90% of maximal activity, pH 6.0: about 50% of maximal activity); Rhodotorula mucilaginosa [Barbosa 2018]
- 3-6 (pH 3.0: enzyme from seedlings shows 45% of maximal activity, enzyme from aged root slices shows about 30% of maximal activity, pH 6.0: about 30% of maximal activity); Beta vulgaris [Masuda 1980]
- 3-6.3 (about 50% of maximal activity at pH 3.0 and pH 6.3, covalently bound enzyme); Saccharomyces cerevisiae [Sanjay 2005]
- 3-8 (highest activity at pH 5.5-6.0, more than 75% at pH 5, and 6.5-7, more than 50% at pH 4, about 25% at pH 8, about 10% at pH 3, substrate sucrose, buffers at 100 mM, pH 3-4: citric acid-sodium citrate, pH 4-7: Na2HPO4-NaH2PO4, pH 7-8: Tris-HCl); Phaffia rhodozyma [Linde 2009]
- 3.3-6 (pH 3.3: about 50% of maximal activity of the free enzyme, about 70% of maximal activity of the enzyme embedded within a polyacrylamide gel, pH 6.0: about 10% of activity of the free enzyme, about 45% of activity of the enzyme embedded within a polyacrylamide gel); Solanum lycopersicum [Nakagawa 1975]
- 3.5-5 (pH 3.5: about 45% of maximal activity, pH 5.0: about 50% of maximal activity); Elsholtzia haichowensis [Liu 2015]
- 3.5-6 (more than 50% activity betwenn pH 3.5 and 6.0); uncultured bacterium [Du 2013]
- 3.5-6 (pH 3.5: about 60% of maximal activity, pH 6.0: about 65% of maximal activity); Saccharomyces cerevisiae [Barbosa 2018]
- 3.5-6 (recombinant His-tagged isozyme betafruct3, about 50% of maximal activity at pH 3.5 and pH 6.0); Bambusa oldhamii [Hsieh 2006]
- 3.5-7.5 (chimeric fusion enzyme INVA-CBD: highest activity at pH 5.5, about 80% retained in immobilized enzyme at pH 6, in free enzyme about 60%. Both types with less than 50% activity below pH 5 and above pH 6.5); Zymomonas mobilis [Vallejo-Becerra 2008]
- 3.5-7.5 (free enzyme: maximum activity at pH 5.5, about 70% activity at pH 5, about 40% activity at pH 6, activities below 20% at pH 4.5 and 7, no activity at pH 3-4 and 7.5); Zymomonas mobilis [Chaouachi 2008]
- 3.5-7.5 (immobilized enzyme: maximum activity at pH 5, low activity at pH 5.5, about 50% activity at pH 4.5, no activity at pH 3-4 and 6-7.5); Zymomonas mobilis [Chaouachi 2008]
- 3.5-8.5 (INVA: about 50% activity retained between pH 4.5 and 6.5 in the immobilized enzyme, about 40% in the free enzyme, no activity remains at pH 8.5 in both forms, none in the free enzyme at pH 3.5, about 30% in the immobilized enzyme); Zymomonas mobilis [Vallejo-Becerra 2008]
- 3.7-5.5 (about 75% of maximal activity, pH 5.5: about 50% of maximal activity); Solanum lycopersicum [Nakagawa 1971]
- 3.7-6.5 (pH 3.7: about 35% of maximal activity, pH 6.5: about 50% of maximal activity); Aureobasidium pullulans [De Aguiar Oliveira 1995]
- 3.7-7 (about 50% of maximal activity at pH 3.7 and pH 7.0, free enzyme); Saccharomyces cerevisiae [Sanjay 2005]
- 4-5 (pH 4.0: about 70% of maximal activity, pH 5.0: about 55% of maximal activity, cell-wall bound enzyme); Triticum aestivum [Krishnan 1985]
- 4-5 (pH 4: about 70% of maximal activity, pH 5.0: about 60% of maximal activity); Rhodotorula glutinis [Rubio 2002]
- 4-6; Aspergillus japonicus, Aspergillus terreus [Wang 2006, Giraldo 2014]
- 4-6 (pH 4.0: about 40% of maximal activity, pH 6.0: about 20% of maximal activity); Avena sativa [Pressey 1980]
- 4-6 (pH 4.0: about 80% of maximal activity, pH 6.0: about 40% of maximal activity); Elsholtzia haichowensis [Xu 2015]
- 4-6 (pH 4.0: about 80% of maximal activity, pH 6.0: about 45% of maximal activity); Elsholtzia haichowensis [Xu 2015]
- 4-7.5 (about 50% of maximal activity at pH 4.3 and pH 7.5, adsorbed enzyme); Saccharomyces cerevisiae [Sanjay 2005]
- 4-7.5 (acid invertase); Pisum sativum [Kim 2010]
- 4-7.5 (free enzyme); Saccharomyces cerevisiae [Raj 2011]
- 4-8 (free enzyme); Cyberlindnera jadinii [Azodi 2011]
- 4-9.5 (immobilized enzyme); Saccharomyces cerevisiae [Raj 2011]
- 4.2-7.1 (more than 50% of maximal activity between pH 4.2 and pH 7.1); Thermotoga maritima [Liebl 1998]
- 4.2-7.4 (50% of maximal activity at pH 4.2 and at pH 7.4); Phytophthora megasperma [West 1980]
- 4.5-6 (about 70% of maximal activity at pH 4.5 and at pH 6.0); Triticum aestivum [Krishnan 1985]
- 4.5-7 (pH 4.5: about 35% of maximal activity, pH 7.0: about 45% of maximal activity); Limosilactobacillus reuteri [Cuezzo de Gines 2000]
- 4.5-7.5 (pH 4.5: about 50% of maximal activity of fructofuranosidase and invertase activity, pH 7.5: about 50% of maximal activity of invertase activity, about 40% of maximal activity of fructofuranosidase activity); Bifidobacterium longum subsp. infantis [Warchol 2002]
- 4.5-8.5 (active in the range); Zymomonas mobilis [Ait-Abdelkader 2000]
- 4.6-5; Beta vulgaris [Masuda 1980]
- 4.8-7.4 (pH 4.8: about 55% of maximal activity, pH 7.4: about 40% of maximal activity, pollen wall enzyme); Lilium auratum [Singh 1984]
- 4.8-8 (pH 4.8: about 35% of maximal activity, pH 8.0: about 60% of maximal activity, neutral invertase); Daucus carota [Lee 1996]
- 5-6.5 (pH 5.0: about 35% of maximal activity, pH 7.5: about 75% of maximal activity); Clostridium acetobutylicum [Looten 1987]
- 5-7.9 (pH 5.0: about 75% of maximal activity, pH 7.0: about 75% of maximal activity); Leishmania major [Belaz 2015]
- 5-8.5 (less than 20% activity at pH 5, more than 80% activity between pH 6.2 and 7.7 with maximum at pH 7 and 7.2, 50-70% activity between pH 8 and 8.5); Helianthus tuberosus [Szarka 2008]
- 5-9 (alkaline invertase); Pisum sativum [Kim 2010]
- 5-9 (pH 5.0: about 60% of maximal activity, pH 9.0: about 75% of maximal activity); Bombyx mori [Guo 2018]
- 6-7.5 (about 40% of maximal activíty at pH 6.0 and at pH 7.5); Clostridium perfringens [Ishimoto 1997]
- 6-9 (pH 6.0: about 50% of maximal activity, pH 9.0: about 70% of maximal activity); Bacillus licheniformis [Mera 2019]
- 7-8.5 (pH 7.0: about 40% of maximal activity, pH 8.5: about 65% of maximal activity, invertase InvB); Nostoc sp. PCC 7120 = FACHB-418 [Xie 2018]
- 7-9 (pH 7.0: about 40% of maximal activity, pH 9.0: about 60% of maximal activity); Nostoc sp. PCC 7120 = FACHB-418 [Xie 2016]
- 7-9 (pH 7.0: about 45% of maximal activity, pH 9.0: about 60% of maximal activity, invertase InvA); Nostoc sp. PCC 7120 = FACHB-418 [Xie 2018]
- 7-9 (pH 7.0: about 50% of maximal actiovity, pH 9.0: about 70% of maximal activity, alkaline invertase); Daucus carota [Lee 1996]

References:
[Duan 1993] Duan, K.J.; Sheu, D.C.; Chen, J.S. Purification and characterization of beta-fructofuranosidase from Aspergillus japonicus TIT-KJ1 (1993), Biosci. Biotechnol. Biochem., 57, 1811-1815.
[Ishimoto 1997] Ishimoto, M.; Nakamura, A. Purification and properties of beta-fructofuranosidase from Clostridium perfringens (1997), Biosci. Biotechnol. Biochem., 61, 599-603.
[Hirayama 1989] Hirayama, M.; Sumi, N.; Hidaka, H. Purification and properties of a fructooligosacharide-producing beta-fructofuranosidase from Aspergillus niger ATCC 20611 (1989), Agric. Biol. Chem., 53, 667-673.
[Ishikawa 1989] Ishikawa, N.; Nakagawa, H.; Ogura, N. Isoforms of invertase in grape berries (1989), Agric. Biol. Chem., 53, 837-838.
[Nakagawa 1971] Nakagawa, H.; Kawasaki, Y.; Ogura, N.; Takehana, H. Purification and some properties of two types of beta-fructofuranosidase from tomato fruit (1971), Agric. Biol. Chem., 36, 18-26.
[Boddy 1993] Boddy, L.M.; Berges, T.; Barreau, C.; Vainstein, M.H.; Dobson, M.J.; Ballance, D.J.; Peberdy, J.F. Purification and characterization of an Aspergillus niger invertase and its DNA sequence (1993), Curr. Genet., 24, 60-66.
[Masuda 1987] Masuda, H.; Takahashi, T.; Sugawara, S. The occurence and properties of alkaline invertase in mature roots of sugar beets (1987), Agric. Biol. Chem., 51, 2309-2314.
[Looten 1987] Looten, Ph.; Blanchet, D.; Vandecasteele, J.P. The beta-fructofuranosidase activities of a strain of Clostridium acetobutylicum grown on inulin (1987), Appl. Microbiol. Biotechnol., 25, 419-425.
[Arruda 1999] Arruda, L.M.O.; Vitolo, M. Characterization of invertase entrapped into calcium alginate beads (1999), Appl. Biochem. Biotechnol., 81, 23-33.
[Chu 1985] Chu, F.K.; Takase, K.; Guarino, D.; Maley, F. Diverse properties of external and internal forms of yeast invertase derived from the same gene (1985), Biochemistry, 24, 6125-6132.
[Krishnan 1985] Krishnan, H.B.; Blanchette, J.T.; Okita, T.W. Wheat invertases. Characterization of cell wall-bound and soluble forms (1985), Plant Physiol., 78, 241-245.
[Singh 1984] Singh, M.B.; Knox, R.B. Invertases of lilium pollen. Characterization and activity during in vitro germination (1984), Plant Physiol., 74, 510-515.
[Masuda 1980] Masuda, H.; Sugawara, S. Purification and some properties of cell wall-bound invertases from sugar beet seedlings and aged slices of mature roots (1980), Plant Physiol., 66, 93-96.
[Nishizawa 1980] Nishizawa, M.; Maruyama, Y.; Nakamura, M. Purification and characterization of invertase isoenzymes from Fusarium oxysporum (1980), Agric. Biol. Chem., 44, 489-498.
[Sato 1976] Sato, M.; Kaji, A. An acid- and heat-stable beta-fructofuranosidase from Corticium rolfsii (1976), Agric. Biol. Chem., 40, 2107-2108.
[Nakagawa 1975] Nakagawa, H.; Arao, T.; Matsuzawa, T.; Ito, S.; Ogura, N.; Takehana, H. Comparison of the properties of tomato beta-fructofuranosidase embedded within a polyacrylamide gel and adsorbed on CM-cellulose (1975), Agric. Biol. Chem., 39, 1-5.
[Dixon 1974] Dixon, M.M.; Fogarty, W.M. Production and some properties of an extracellular invertase from Neurospora sitophila (1974), Biochem. Soc. Trans., 2, 1339-1341.
[Isla 1988] Isla, M.I.; Vattuone, M.A.; Gutierrez, M.I.; Sampietro, A.R. Acid invertase from Tropaeolum leaves (1988), Phytochemistry, 27, 1993-1998.
[Yamamoto 1986] Yamamoto, K.; Kitamoto, Y.; Ohata, N.; Isshiki, S.; Ichikawa, Y. Purification and properties of invertase from a glutamate-producing bacterium (1986), J. Ferment. Technol., 64, 285-291.
[Prado 1985] Prado, F.E.; Vattuone, M.A.; Fleischmacher, O.L.; Sampietro, A.R. Purification and characterization of Ricinus communis invertase (1985), J. Biol. Chem., 260, 4952-4957.
[Bugbee 1984] Bugbee, W.M. Partial purification and properties of an invertase from Pseudomonas fluorescens (1984), Can. J. Microbiol., 30, 1326-1329.
[Faye 1981] Faye, L.; Berjonneau, C.; Rollin, P. Studies on beta-fructosidase from radish seedlings. I. Purification and partial characterization (1981), Plant Sci. Lett., 22, 77-87.
[West 1980] West, C.; Wade, M.; McMillan III, C.; Albersheim, P. Purification and properties of invertases extractable from Phytophthora megasperma var. sojae mycelia (1980), Arch. Biochem. Biophys., 201, 25-35.
[Pressey 1980] Pressey, R.; Avants, J.K. Invertases in oat seedlings (1980), Plant Physiol., 65, 135-140.
[Masuda 1988] Masuda, H.; Takahashi, T.; Sugawara, S. Acid and alkaline invertases in suspension cultures of sugar beet cells (1988), Plant Physiol., 86, 312-317.
[Cuezzo de Gines 2000] Cuezzo de Gines, S.; Maldonado, M.C.; Font de Valdez, G. Purification and characterization of invertase from Lactobacillus reuteri CRL 1100 (2000), Curr. Microbiol., 40, 181-184.
[Liebl 1998] Liebl, W.; Brem, D.; Gotschlich, A. Analysis of the gene for beta-fructosidase (invertase, inulinase) of the hyperthermophilic bacterium Thermotoga maritima, and characterization of the enzyme expressed in Escherichia coli (1998), Appl. Microbiol. Biotechnol., 50, 55-64.
[Chavez 1997] Chavez, F.P.; Rodriguez, L.; Diaz, J.; Delgado, J.M.; Cremata, J.A. Purification and characterization of an invertase from Candida utilis: comparison with natural and recombinant yeast invertases (1997), J. Biotechnol., 53, 67-74.
[Lee 1996] Lee, H.S.; Sturm, A. Purification and characterization of neutral and alkaline invertase from carrot (1996), Plant Physiol., 112, 1513-1522.
[Moriguchi 1991] Moriguchi, T.; Sanada, T.; Yamaki, S. Properties of acid invertase purified from peach fruits (1991), Phytochemistry, 30, 95-97.
[Tang 1996] Tang, X.; Ruffner, H.P.; Scholes, J.D.; Rolfe, S.A. Purification and characterisation of soluble invertases from leaves of Arabidopsis thaliana (1996), Planta, 198, 17-23.
[Weil 1990] Weil, M.; Rausch, T. Cell wall invertase in tobacco crown gall cells. Enzyme properties and regulation by auxin (1990), Plant Physiol., 94, 1575-1581.
[Hayashi 1992] Hayashi, S.; Shimokawa, Y.; Tubouchi, M.; Takasaki, Y.; Imada, K. Properties of the deglycosylated beta-fructofuranosidase P-2 from Aureobasidium sp. ATCC 20524 (1992), J. Ind. Microbiol., 10, 191-194.
[Batta 1991] Batta, S.K.; Singh, J.; Sharma, K.P.; Singh, R. Kinetic properties and inhibition of soluble acid invertase from sugarcane juice (1991), Plant Physiol. Biochem., 29, 415-419.
[Chen 1992] Chen, J.Q.; Black, C.C. Biochemical and immunological properties of alkaline invertase isolated from sprouting soybean hypocotyls (1992), Arch. Biochem. Biophys., 295, 61-69.
[De Aguiar Oliveira 1995] De Aguiar Oliveira, I.M.; Park, Y.K. Screening of beta-fructofuranosidase producing microorganisms for production of fructooligosaccharides and studies of some enzyme properties (1995), Rev. Microbiol., 26, 125-129.
[De la Vega 1991] De la Vega, M.G.; Cejudo, F.J.; Paneque, A. Purification and properties of an extracellular invertase from Azotobacter chroococcum (1991), Enzyme Microb. Technol., 13, 267-271.
[Asthir 1997] Asthir, B.; Singh, R. Purification and characterization of neutral invertase from chickpea nodules (1997), Indian J. Biochem. Biophys., 24, 529-534.
[Nadkarni 1993] Nadkarni, M.A.; Pandey, V.N.; Pradhan, D.S. An invertase with unusual properties secreted by sucrose-grown cells of Corynebacterium murisepticum (1993), Indian J. Biochem. Biophys., 30, 156-159.
[Rubio 1995] Rubio, M.C.; Maldonado, M.C. Purification and characterization of invertase from Aspergillus niger (1995), Curr. Microbiol., 31, 80-83.
[Belcarz 2002a] Belcarz, A.; Ginalska, G.; Lobarzewski, J.; Penel, C. The novel non-glycosylated invertase from Candida utilis (the properties and the conditions of production and purification) (2002), Biochim. Biophys. Acta, 1594, 40-53.
[Ait-Abdelkader 2000] Ait-Abdelkader, N.; De Caro, A.; Guzzo, J.; Michel, G.P.F.; Baratti, J.C. The intracellular sucrase (SacA) of Zymomonas mobilis is not involved in sucrose assimilation (2000), Biotechnol. Lett., 22, 461-467.
[Fu 2003] Fu, R.H.; Wang, Y.L.; Sung, H.Y. Cloning, characterization and functional expression of a new beta-D-fructofuranosidase (Osbetafruct2) cDNA from Oryza sativa (2003), Biotechnol. Lett., 25, 455-459.
[Ghosh 2001] Ghosh, K.; Dhar, A.; Samanta, T.B. Purification and characterization of an invertase produced by Aspergillus ochraceus TS (2001), Indian J. Biochem. Biophys., 38, 180-185.
[Huang 2003] Huang, W.C.; Wang, A.Y.; Wang, L.T.; Sung, H.Y. Expression and characterization of sweet potato invertase in Pichia pastoris (2003), J. Agric. Food Chem., 51, 1494-1499.
[Warchol 2002] Warchol, M.; Perrin, S.; Grill, J.P.; Schneider, F. Characterization of a purified beta-fructofuranosidase from Bifidobacterium infantis ATCC 15697 (2002), Lett. Appl. Microbiol., 35, 462-467.
[Rubio 2002] Rubio, M.C.; Runco, R.; Navarro, A.R. Invertase from a strain of Rhodotorula glutinis (2002), Phytochemistry, 61, 605-609.
[Alberto 2006] Alberto, F.; Jordi, E.; Henrissat, B.; Czjzek, M. Crystal structure of inactivated Thermotoga maritima invertase in complex with the trisaccharide substrate raffinose (2006), Biochem. J., 395, 457-462.
[Win 2004] Win, T.T.; Isono, N.; Kusnadi, Y.; Watanabe, K.; Obae, K.; Ito, H.; Matsui, H. Enzymatic synthesis of two novel non-reducing oligosaccharides using transfructosylation activity with beta-fructofuranosidase from Arthrobacter globiformis (2004), Biotechnol. Lett., 26, 499-503.
[Abdou 2004] Abdou, H.M. Purification and properties of invertase from Portulaca oleracea plant (2004), Egypt. J. Biotechnol., 16, 317-330.
[Sanjay 2005] Sanjay, G.; Sugunan, S. Enhanced pH and thermal stabilities of invertase immobilized on montmorillonite K-10 (2005), Food Chem., 94, 573-579.
[Liu 2006] Liu, C.; Huang, L.; Chang, C.; Sung, H. Purification and characterization of soluble invertases from suspension-cultured bamboo (Bambusa edulis) cells (2006), Food Chem., 96, 621-631.
[Benkeblia 2004] Benkeblia, N.; Onodera, S.; Yoshihira, T.; Kosaka, S.; Shiomi, N. Effect of temperature on soluble invertase activity, and glucose, fructose and sucrose status of onion bulbs (Allium cepa) in store (2004), Int. J. Food Sci. Nutr., 55, 325-331.
[Wang 2005] Wang, L.T.; Wang, A.Y.; Hsieh, C.W.; Chen, C.Y.; Sung, H.Y. Vacuolar invertases in sweet potato: molecular cloning, characterization, and analysis of gene expression (2005), J. Agric. Food Chem., 53, 3672-3678.
[Hsieh 2006] Hsieh, C.W.; Liu, L.K.; Yeh, S.H.; Chen, C.F.; Lin, H.I.; Sung, H.Y.; Wang, A.Y. Molecular cloning and functional identification of invertase isozymes from green bamboo Bambusa oldhamii (2006), J. Agric. Food Chem., 54, 3101-3107.
[Pan 2005b] Pan, Q.; Li, M.; Peng, C.; Zhang, N.; Zou, X.; Zou, K.; Wang, X.; Yu, X.; Wang, X.; Zhang, D. Abscisic acid activates acid invertases in developing grape berry (2005), Physiol. Plant., 125, 157-170.
[von Schweinichen 2005] von Schweinichen, C.; Buettner, M. Expression of a plant cell wall invertase in roots of Arabidopsis leads to early flowering and an increase in whole plant biomass (2005), Plant Biol., 7, 469-475.
[Nguyen 2005] Nguyen, Q.D.; Rezessy-Szabo, J.M.; Bhat, M.K.; Hoschke, A. Purification and some properties of beta-fructofuranosidase from Aspergillus niger IMI 303386 (2005), Process Biochem., 40, 2461-2466.
[Janer 2004] Janer, C.; Rohr, L.M.; Pelaez, C.; Laloi, M.; Cleusix, V.; Requena, T.; Meile, L. Hydrolysis of oligofructoses by the recombinant beta-fructofuranosidase from Bifidobacterium lactis (2004), Syst. Appl. Microbiol., 27, 279-285.
[Rajoka 2005] Rajoka, M.I.; Yasmeen, A. Improved productivity of beta-fructofuranosidase by a derepressed mutant of Aspergillus niger from conventional and non-conventional substrates (2005), World J. Microbiol. Biotechnol., 21, 471-478.
[Goosen 2007] Goosen, C.; Yuan, X.L.; van Munster, J.M.; Ram, A.F.; van der Maarel, M.J.; Dijkhuizen, L. Molecular and biochemical characterization of a novel intracellular invertase from Aspergillus niger with transfructosylating activity (2007), Eukaryot. Cell, 6, 674-681.
[Jacobson 2007] Jacobson, R.L.; Studentsky, L.; Schlein, Y. Glycolytic and chitinolytic activities of Phlebotomus papatasi (Diptera: Psychodidae) from diverse ecological habitats (2007), Folia Parasitol., 54, 301-309.
[Yoshikawa 2007] Yoshikawa, J.; Amachi, S.; Shinoyama, H.; Fujii, T. Purification and some properties of beta-fructofuranosidase I formed by Aureobasidium pullulans DSM 2404 (2007), J. Biosci. Bioeng., 103, 491-493.
[Alvaro-Benito 2007] Alvaro-Benito, M.; de Abreu, M.; Fernandez-Arrojo, L.; Plou, F.J.; Jimenez-Barbero, J.; Ballesteros, A.; Polaina, J.; Fernandez-Lobato, M. Characterization of a beta-fructofuranosidase from Schwanniomyces occidentalis with transfructosylating activity yielding the prebiotic 6-kestose (2007), J. Biotechnol., 132, 75-81.
[Wang 2006] Wang, L.; Zhou, H. ISOLATION AND IDENTIFICATION OF A NOVEL ASPERGILLUS JAPONICUS JN19 PRODUCING ?-FRUCTOFURANOSIDASE AND CHARACTERIZATION OF THE ENZYME (2006), J. Food Biochem., 30, 641-658.
[Voegele 2006] Voegele, R.T.; Wirsel, S.; Moell, U.; Lechner, M.; Mendgen, K. Cloning and characterization of a novel invertase from the obligate biotroph Uromyces fabae and analysis of expression patterns of host and pathogen invertases in the course of infection (2006), Mol. Plant Microbe Interact., 19, 625-634.
[Linde 2009] Linde, D.; Macias, I.; Fernandez-Arrojo, L.; Plou, F.J.; Jimenez, A.; Fernandez-Lobato, M. Molecular and biochemical characterization of a beta-fructofuranosidase from Xanthophyllomyces dendrorhous (2009), Appl. Environ. Microbiol., 75, 1065-1073.
[Chaouachi 2008] Chaouachi, M.; El Malki, R.; Berard, A.; Romaniuk, M.; Laval, V.; Brunel, D.; Bertheau, Y. Development of a real-time PCR method for the differential detection and quantification of four solanaceae in GMO analysis: potato (Solanum tuberosum), tomato (Solanum lycopersicum), eggplant (Solanum melongena), and pepper (Capsicum annuum) (2008), J. Agric. Food Chem., 56, 1818-1828.
[Vallejo-Becerra 2008] Vallejo-Becerra, V.; Vasquez-Bahena, J.M.; Santiago-Hernandez, J.A.; Hidalgo-Lara, M.E. Immobilization of the recombinant invertase INVB from Zymomonas mobilis on Nylon-6 (2008), J. Ind. Microbiol. Biotechnol., 35, 1289-1295.
[Chen 2009] Chen, T.H.; Huang, Y.C.; Yang, C.S.; Yang, C.C.; Wang, A.Y.; Sung, H.Y. Insights into the catalytic properties of bamboo vacuolar invertase through mutational analysis of active site residues (2009), Phytochemistry, 70, 25-31.
[Szarka 2008] Szarka, A.; Horemans, N.; Passarella, S.; Tarcsay, A.; Orsi, F.; Salgo, A.; Banhegyi, G. Demonstration of an intramitochondrial invertase activity and the corresponding sugar transporters of the inner mitochondrial membrane in Jerusalem artichoke (Helianthus tuberosus L.) tubers (2008), Planta, 228, 765-775.
[Omori 2010] Omori, T.; Ueno, K.; Muramatsu, K.; Kikuchi, M.; Onodera, S.; Shiomi, N. Characterization of recombinant beta-fructofuranosidase from Bifidobacterium adolescentis G1 (2010), Chem. Cent. J., 4, 09.
[Dipasquale 2009] Dipasquale, L.; Gambacorta, A.; Siciliano, R.A.; Mazzeo, M.F.; Lama, L. Purification and biochemical characterization of a native invertase from the hydrogen-producing Thermotoga neapolitana (DSM 4359) (2009), Extremophiles, 13, 345-354.
[Martel 2010] Martel, C.M.; Warrilow, A.G.; Jackson, C.J.; Mullins, J.G.; Togawa, R.C.; Parker, J.E.; Morris, M.S.; Donnison, I.S.; Kelly, D.E.; Kelly, S.L. Expression, purification and use of the soluble domain of Lactobacillus paracasei beta-fructosidase to optimise production of bioethanol from grass fructans (2010), Biores. Technol., 101, 4395-4402.
[Raj 2011] Raj, L.; Chauhan, G.S.; Azmi, W.; Ahn, J.H.; Manuel, J. Kinetics study of invertase covalently linked to a new functional nanogel (2011), Biores. Technol., 102, 2177-2184.
[Uma 2010] Uma, C.; Kumar, K. Purification and characterization of invertase from Aspergillus fumigatus and Penicillium brevicompactum (2010), Biosci. Biotechnol. Res. Asia, 7, 347-352.
[Kim 2010] Kim, D.; Park, S.Y.; Chung, Y.; Park, J.; Lee, S.; Lee, T.K. Biochemical characterization of soluble acid and alkaline invertases from shoots of etiolated pea seedlings (2010), J. Integr. Plant Biol., 52, 536-548.
[Azodi 2011] Azodi, M.; Falamaki, C.; Mohsenifar, A. Sucrose hydrolysis by invertase immobilized on functionalized porous silicon (2011), J. Mol. Catal. B, 69, 154-160.
[Du 2010] Du, L.; Pang, H.; Hu, Y.; Wei, Y.; Huang, R. Expression and characterization in E. coli of a neutral invertase from a metagenomic library (2010), World J. Microbiol. Biotechnol., 26, 419-428.
[Arez 2014] Arez, B.F.; Alves, L.; Paixao, S.M. Production and characterization of a novel yeast extracellular invertase activity towards improved dibenzothiophene biodesulfurization (2014), Appl. Biochem. Biotechnol., 174, 2048-2057.
[Du 2013] Du, L.; Pang, H.; Wang, Z.; Lu, J.; Wei, Y.; Huang, R. Characterization of an invertase with pH tolerance and truncation of its N-terminal to shift optimum activity toward neutral pH (2013), PLoS ONE, 8, e62306.
[Giraldo 2014] Giraldo, M.A.; Goncalves, H.B.; Furriel, R.d.o.s..P.; Jorge, J.A.; Guimaraes, L.H. Characterization of the co-purified invertase and beta-glucosidase of a multifunctional extract from Aspergillus terreus (2014), World J. Microbiol. Biotechnol., 30, 1501-1510.
[Mera 2019] Mera, A.; de Lima, M.Z.T.; Bernardes, A.; Garcia, W.; Muniz, J.R.C. Low-resolution structure, oligomerization and its role on the enzymatic activity of a sucrose-6-phosphate hydrolase from Bacillus licheniformis (2019), Amino Acids, 51, 599-610 .
[Liu 2015] Liu, C.; Xu, Z.; Cai, S.; Zhang, L.; Xiong, Z. cDNA cloning, heterologous expression and characterization of a cell wall invertase from copper tolerant population of Elsholtzia haichowensis (2015), Biologia, 70, 1063-1069 .
[Belaz 2015] Belaz, S.; Rattier, T.; Lafite, P.; Moreau, P.; Routier, F.H.; Robert-Gangneux, F.; Gangneux, J.P.; Daniellou, R. Identification, biochemical characterization, and in-vivo expression of the intracellular invertase BfrA from the pathogenic parasite Leishmania major (2015), Carbohydr. Res., 415, 31-38 .
[Perez de los Santos 2016] Perez de los Santos, A.I.; Cayetano-Cruz, M.; Gutierrez-Anton, M.; Santiago-Hernandez, A.; Plascencia-Espinosa, M.; Farres, A.; Hidalgo-Lara, M.E. Improvement of catalytical properties of two invertases highly tolerant to sucrose after expression in Pichia pastoris. Effect of glycosylation on enzyme properties (2016), Enzyme Microb. Technol., 83, 48-56 .
[Xie 2018] Xie, J.; Hu, H.X.; Cai, K.; Xia, L.Y.; Yang, F.; Jiang, Y.L.; Chen, Y.; Zhou, C.Z. Structural and enzymatic analyses of Anabaena heterocyst-specific alkaline invertase InvB (2018), FEBS Lett., 592, 1589-1601 .
[Yuivar 2017] Yuivar, Y.; Barahona, S.; Alcaino, J.; Cifuentes, V.; Baeza, M. Biochemical and thermodynamical characterization of glucose oxidase, invertase, and alkaline phosphatase secreted by antarctic yeasts (2017), Front. Mol. Biosci., 4, 86 .
[Guo 2018] Guo, P.C.; Wang, Q.; Wang, Z.; Dong, Z.; He, H.; Zhao, P. Biochemical characterization and functional analysis of invertase Bmsuc1 from silkworm, Bombyx mori (2018), Int. J. Biol. Macromol., 107, 2334-2341 .
[Li 2017b] Li, R.; Li, J.; Liao, X.; Wang, Y. Purification and characterisation of soluble acid invertase from mango fruits (2017), Int. J. Food Sci. Technol., 52, 906-915 .
[Lincoln 2017] Lincoln, L.; More, S.S. Bacterial invertases Occurrence, production, biochemical characterization, and significance of transfructosylation (2017), J. Basic Microbiol., 57, 803-813 .
[Xie 2016] Xie, J.; Cai, K.; Hu, H.X.; Jiang, Y.L.; Yang, F.; Hu, P.F.; Cao, D.D.; Li, W.F.; Chen, Y.; Zhou, C.Z. Structural analysis of the catalytic mechanism and substrate specificity of Anabaena akaline invertase InvA reveals a novel glucosidase (2016), J. Biol. Chem., 291, 25667-25677 .
[de Almeida 2018a] de Almeida, M.; Guimaraes, V.; Falkoski, D.; de Camargo, B.; Fontes-Santana, G.; Maitan-Alfenas, G.; de Rezende, S. Purification and characterization of an invertase and a transfructosylase from Aspergillus terreus (2018), J. Food Biochem., 42, e12551.
[Chand Bhalla 2017] Chand Bhalla, T.; Bansul, B.; Thakur, N.; Savitr, S.; Thakur, N. Invertase of Saccharomyces cerevisiae SAA-612 production, characterization and application in synthesis of fructo-oligosaccharides (2017), LWT-Food Sci. Technol., 77, 178-185 .
[Xu 2015] Xu, Z.; Liu, C.; Cai, S.; Zhang, L.; Xiong, Z. Heterologous expression and comparative characterization of vacuolar invertases from Cu-tolerant and non-tolerant populations of Elsholtzia haichowensis (2015), Plant Cell Rep., 34, 1781-1790 .
[Barbosa 2018] Barbosa, P.M.G.; de Morais, T.P.; de Andrade Silva, C.A.; da Silva Santos, F.R.; Garcia, N.F.L.; Fonseca, G.G.; Leite, R.S.R.; da Paz, M.F. Biochemical characterization and evaluation of invertases produced from Saccharomyces cerevisiae CAT-1 and Rhodotorula mucilaginosa for the production of fructooligosaccharides (2018), Prep. Biochem. Biotechnol., 48, 506-513 .
[Nadeem 2015] Nadeem, H.; Rashid, M.; Siddique, M.; Azeem, F.; Muzammil, S.; Javed, M.; Ali, M.; Rasul, I.; Riaz, M. Microbial invertases A review on kinetics, thermodynamics, physiochemical properties (2015), Process Biochem., 50, 1202-1210 .
[de Almeida 2018b] de Almeida, M.; Guimaraes, V.; Falkoski, D.; de Camargo, B.; Fontes-Santana, G.; Maitan-Alfenas, G.; de Rezende, S. Purification and characterization of an invertase and a transfructosylase from Aspergillus terreus (2018), J. Food Biochem., 42, e12551 .